IL12B-IL12RB1-IL12RB2 complex

Organism: Homo sapiens

Subunits
Interleukin-12 subunit beta (IL12B, UniProt P29460). Cytokine that can act as a growth factor for activated T and NK cells, enhance the lytic activity of NK/lymphokine-activated killer cells, and stimulate the production of IFN-gamma by resting PBMC.
Interleukin-12 receptor subunit beta-1 (IL12RB1, UniProt P42701). Functions as an interleukin receptor which binds interleukin-12 with low affinity and is involved in IL12 transduction. Associated with IL12RB2 it forms a functional, high affinity receptor for IL12. Associates also with IL23R to form the interleukin-23 receptor which functions in IL23 signal transduction probably through activation of the Jak-Stat signaling cascade.
Interleukin-12 receptor subunit beta-2 (IL12RB2, UniProt Q99665). Receptor for interleukin-12. This subunit is the signaling component coupling to the JAK2/STAT4 pathway. Promotes the proliferation of T-cells as well as NK cells. Induces the promotion of T-cells towards the Th1 phenotype by strongly enhancing IFN-gamma production.